Fstl5
Organism: Mus musculus
Protein name: Follistatin-related protein 5

Receptors in cell-cell communication lists:
- Cd14 (Monocyte differentiation antigen CD14): listed by Yuzwa 2016
- Ceacam19: listed by LIANA mouse consensus
- Chl1 (Neural cell adhesion molecule L1-like protein): listed by LIANA mouse consensus
- Cntn5 (Contactin-5): listed by LIANA mouse consensus
- Gp6 (Platelet glycoprotein VI): listed by LIANA mouse consensus
- Il6ra (Interleukin-6 receptor subunit alpha): listed by LIANA mouse consensus
- Sdk2 (Protein sidekick-2): listed by LIANA mouse consensus